Ligands:
Approved drug: remdesivir (inhibitor, inhibition, non-selective; sars-cov; PMID 32284326)

Target: SARS-CoV RNA-dependent RNA polymerase